# TBXA2Ralpha-TBXA2Rbeta complex

Organism: Homo sapiens
Source: CORUM
Cell line: HEK293 cells
Purification: coimmunoprecipitation
Reference: PMID 17134677

Isoprostanes are free radical catalyzed products of arachidonic acid that are elevated in pro-oxidant disease states. Two isoprostanes, 8-isoprostaglandin F(2alpha) (iPF(2alpha)III) and 8-isoprostaglandin E2 (iPE2III), act at the receptor for thromboxane A2 (the TP) to mediate pro-atherogenic effects in vivo. The response to iPF(2alpha)III or iPE2III was enhanced in HEK293 cells stably coexpressing TPalpha and TPbeta, as measured by inositol phosphate generation or intracellular calcium mobilization, relative to cells expressing TPalpha or TPbeta individually. In contrast, the response to traditional thromboxane analogs was unaltered. Augmented isoprostane signaling was similarly observed in HEK 293 cell transiently transfected with TPalpha and TPbeta. Heterodimerization of the alpha and beta isoforms (splice variants) of the human thromboxane A2 receptor enhances isoprostane signaling (PMID: 17134677). TBXA2R is alternatively spliced, this complex consists of two splice variants alpha (P21731-3) and beta (P21731-2).

Subunits (1):
- TBXA2R (thromboxane A2 receptor): Thromboxane A2 receptor

Functions: G protein-coupled receptor signaling pathway; thromboxane A2 signaling pathway
Disease: The thromboxane A2 receptor (TP) is a GPCR that promotes thrombosis in response to binding of the prostanoid, thromboxane A2. TP dysfunction is widely implicated in pathophysiological conditions such as bleeding disorders, hypertension and cardiovascular disease (PMID: 24465800).
Drugs: SQ 29,548 and Ramatroban are inverse agonists for the thromboxane A2 receptor (TP), whereas, L-670596 and Diclofenac are neutral antagonists (PMID: 24465800).
